Synthesis of diphthamide-EEF2

Organism: Homo sapiens
Source: Reactome R-HSA-5358493; GO: protein histidyl modification to diphthamide (GO:0017183)

Eukaryotic elongation factor 2 (EEF2) catalyzes the GTP dependent ribosomal translocation step during translation elongation. This function requires the presence of a posttranslational modification, the conversion of histidine residue 715 to diphthamide (2' [3 carboxamido 3 (trimethylammonio)propyl] L histidine) (Van Ness et al. 1978). No other protein is known to undergo this modification. The diphthamide residue is also the target of ADP ribosylation catalyzed by diphtheria toxin, which inactivates EEF2 and leads to cell death (Collier 1975; Pappenheim 1977).
Diphthamide synthesis proceeds in four steps: the transfer of 3 amino 3 carboxypropyl group from S adenosylmethionine to histidine 715 of EEF2, the addition of four methyl groups to the 3 amino 3 carboxypropyl moiety, the demethylation of the methylated carboxylate group to form diphthine, and the amidation of the diphthine carboxyl group (Liu et al. 2004; Lin et al. 2014; Schaffrath et al. 2014; Su et al. 2013; Uthman et al. 2013).
Evidence (PubMed): 20040, 23468660, 15485916, 164179, 721806, 24739148, 23971743, 25352115

Parent pathway: Gamma carboxylation, hypusinylation, hydroxylation, and arylsulfatase activation

Steps in order:

1. DPH2 transfers a 3-amino-3-carboxypropyl group from AdoMet to residue 715 of nascent EEF2
Equation: SAM + nascent EEF2 -> MTAD + aminocarboxypropyl EEF2
Compartment: cytosol
Enzyme or catalyst: DPH1:DPH2:DPH3, 2-(3-amino-3-carboxypropyl)histidine synthase activity (active unit: DPH2) (EC 2.5.1.108)
Positive regulators: DNAJC24
The diphthamide biosynthesis protein 2 (DPH2) subunit of the cytosolic DPH1:DPH2:DPH3 complex catalyzes the transfer of a 3-amino-3-carboxypropyl group from S-adenosylmethionine (AdoMet) to residue 715 of nascent elongation factor 2 (EEF2), forming aminocarboxypropyl EEF2 and S-methylthioadenosine (MTAD). The association of DPH1, 2, and 3 to form a complex is inferred from studies of the homologous yeast proteins (Abdel-Fattah et al. 2013; Bar et al. 2008) and more limited studies of interactions among mouse and human ones (Liu et al. 2004). The identification of DPH2 as the catalytically active subunit of the DPH1:DPH2:DPH3 complex is inferred from the properties of the homologous Pyrococcus horikoshii protein (Zhang et al. 2010). DPH4 (DNAJC24) is needed for the reaction to occur but its exact role is unknown (Liu et al. 2004; Su et al. 2013). DPH3 is an electron donor for DPH1-DPH2 in the first step of diphthamide biosynthesis (Dong et al. 2014).
Where:
  SAM = S-adenosyl-L-methionine zwitterion
  MTAD = 5'-S-methyl-5'-thioadenosine
  aminocarboxypropyl EEF2: with modified L-histidine residue at 715
  DPH1:DPH2:DPH3 = complex of DPH2, DPH3, DPH1
Evidence (PubMed): 24422557, 20559380, 23645155, 15485916, 23971743, 18627462
Next: step 2

2. DPH5 transfers four methyl groups from AdoMet to aminocarboxypropyl EEF2
Equation: aminocarboxypropyl EEF2 + 4 SAM -> Me-diphthine EEF2 + 4 SAH
Compartment: cytosol
Enzyme or catalyst: DPH5, diphthine methyl ester synthase activity (EC 2.1.1.314)
Cytosolic diphthamide biosynthesis protein 5 (DPH5) transfers four methyl groups from S-adenosylmethionine (AdoMet) to elongation factor 2 (EEF2) whose histidine residue at position 715 has been conjugated with a 3-amino 3-carboxypropyl group, forming methylated diphthine EEF2 and S-adenosylhomocysteine (AdoHcy). DPH5 activity has been identified in cells of diverse eukaryotic species including humans and has been characterized in detail in budding yeast (Liu et al. 2004; Matteakis et al. 1992; Moehring & Moehring 1988).
Where:
  Me-diphthine EEF2: with modified L-histidine residue at 715
  SAH = S-adenosyl-L-homocysteine zwitterion
Evidence (PubMed): 15485916, 1508200, 3346227
Next: step 3

3. DPH7 hydrolyzes a methyl group on Me-diphthine EEF2
Equation: Me-diphthine EEF2 -> diphthine EEF2
Compartment: cytosol
Enzyme or catalyst: DPH7, protein methylesterase activity (EC 3.1.1.89)
By analogy to the activity of its experimentally characterized budding yeast homolog (Lin et al. 2014; Schaffrath et al. 2014), cytosolic DPH7 is inferred to catalyze the removal of a methyl group of Me-diphthine EEF2, yielding diphthine EEF2.
Where:
  diphthine EEF2: with modified L-histidine residue at 715
Evidence (PubMed): 24739148, 25352115
Next: step 4

4. DPH6 ligates ammonium to diphthine-EEF2
Equation: NH4+ + diphthine EEF2 + ATP -> AMP + diphthamide EEF2 + PPi
Compartment: cytosol
Enzyme or catalyst: DPH6, diphthine-ammonia ligase activity (EC 6.3.1.14)
Cytosolic diphthamide biosynthesis protein 6 (DPH6) ligates an ammonium ion to diphthine-EEF2 to generate diphthamide-EEF2 in a reaction coupled to the hydrolysis of ATP to yield AMP and PPi (Su et al. 2012; Uthman et al. 2013; Wei et al. 2013).
Where:
  diphthamide EEF2: with dipthamide at 715
Evidence (PubMed): 23468660, 23486472, 23169644
Leads on, in another pathway, to: DT fragment A ADP-ribosylates target cell EEF (in Uptake and function of diphtheria toxin)

Members (8): DNAJC24, DPH1, DPH2, DPH3, DPH5, DPH6, DPH7, EEF2